Relations of Homo sapiens glycolithocholate in Recon X, through Pathway Commons
Pathway Commons derived these pairs by rule from the database's reactions. Any PMIDs belong to those reactions, and may not test the pair.

glycolithocholate is produced from glycine [PMID 11980911]; lithocholate [PMID 11980911].
glycolithocholate is used to produce ATP(4-) [PMID 11980911]; glycine [PMID 11980911]; lithocholate [PMID 11980911].
glycolithocholate reacts with Diphosphate [PMID 11980911]; adenosine 5'-monophosphate [PMID 11980911]; coenzyme A(4-) [PMID 11980911].